Pathway figure: Genome-wide association and HLA fine-mapping studies identify risk loci and genetic pathways underlying allergic rhinitis
Paper: Genome-wide association and HLA fine-mapping studies identify risk loci and genetic pathways underlying allergic rhinitis. Johannes Waage, et al. Nat Genet. ;50(8):1072-1080. PMC7068780, F4
Text mining of the figure suggests these Homo sapiens genes: HLA-C, MYC, APOM, IL27

Caption: Grey nodes represent locus genes as well as genes prioritized from e/meQTL and PCHiC sources, based on genetics association of 16,531,985 markers with allergic rhinitis in 212,120 individuals. Blue nodes represent drugs from the ChEMBL drug database. Edges represent very-high confidence interactions from the STRING database (for locus-locus interactions) and drug target evidence (for drug-locus interactions). Red borders indicate genes with protein products that were significantly enriched in the “Th1 and Th2 Activation” pathway (-log[p-value] >19.1) from the IPA pathway analysis.
